# KRTAP type 9
Organism: Homo sapiens
Source: UniProt family, family

Members (8):
KRTAP9-1, KRTAP9-2, KRTAP9-3, KRTAP9-4, KRTAP9-6, KRTAP9-7, KRTAP9-8, KRTAP9-9